Phospholipid metabolism in Rattus norvegicus (Rat)

Class: Phospholipid metabolism

Member: Calcium-independent phospholipase A2-gamma, gene Pnpla8, UniProt D3ZRC4, EC 3.1.1.-, 3.1.1.5
  a 1,2-diacyl-sn-glycero-3-phosphocholine + H2O => a 1-acyl-sn-glycero-3-phosphocholine + a fatty acid + H(+) [RHEA:15801]
  a 1,2-diacyl-sn-glycero-3-phosphocholine + H2O => a 2-acyl-sn-glycero-3-phosphocholine + a fatty acid + H(+) [RHEA:18689]
  a 1,2-diacyl-sn-glycero-3-phosphoethanolamine + H2O => a 1-acyl-sn-glycero-3-phosphoethanolamine + a fatty acid + H(+) [RHEA:44604]
  a 1-O-(1Z-alkenyl)-2-acyl-sn-glycero-3-phosphocholine + H2O => a 1-O-(1Z-alkenyl)-sn-glycero-3-phosphocholine + a fatty acid + H(+) [RHEA:44068]
  a 1-acyl-sn-glycero-3-phosphocholine + H2O => sn-glycerol 3-phosphocholine + a fatty acid + H(+) [RHEA:15177]
  1-acyl-2-(9Z,12Z)-octadecadienoyl-sn-glycero-3-phosphocholine + H2O => a 1-acyl-sn-glycero-3-phosphocholine + (9Z,12Z)-octadecadienoate + H(+) [RHEA:40643]
  1-acyl-2-(5Z,8Z,11Z,14Z-eicosatetraenoyl)-sn-glycero-3-phosphocholine + H2O => a 1-acyl-sn-glycero-3-phosphocholine + (5Z,8Z,11Z,14Z)-eicosatetraenoate + H(+) [RHEA:40651]
  1-hexadecanoyl-2-(5Z,8Z,11Z,14Z-eicosatetraenoyl)-sn-glycero-3-phosphocholine + H2O => 1-hexadecanoyl-sn-glycero-3-phosphocholine + (5Z,8Z,11Z,14Z)-eicosatetraenoate + H(+) [RHEA:40427]
  1-octadecanoyl-2-(9Z-octadecenoyl)-sn-glycero-3-phosphocholine + H2O => 1-octadecanoyl-sn-glycero-3-phosphocholine + (9Z)-octadecenoate + H(+) [RHEA:40819]
  1-hexadecanoyl-2-(9Z-octadecenoyl)-sn-glycero-3-phosphocholine + H2O => 1-hexadecanoyl-sn-glycero-3-phosphocholine + (9Z)-octadecenoate + H(+) [RHEA:38779]
  1-hexadecanoyl-2-(9Z,12Z-octadecadienoyl)-sn-glycero-3-phosphocholine + H2O => (9Z,12Z)-octadecadienoate + 1-hexadecanoyl-sn-glycero-3-phosphocholine + H(+) [RHEA:40811]
  1-acyl-2-(9Z,12Z)-octadecadienoyl-sn-glycero-3-phosphoethanolamine + H2O => a 1-acyl-sn-glycero-3-phosphoethanolamine + (9Z,12Z)-octadecadienoate + H(+) [RHEA:40639]
  1-acyl-2-(5Z,8Z,11Z,14Z)-eicosatetraenoyl-sn-glycero-3-phosphoethanolamine + H2O => a 1-acyl-sn-glycero-3-phosphoethanolamine + (5Z,8Z,11Z,14Z)-eicosatetraenoate + H(+) [RHEA:40647]
  1-hexadecanoyl-2-(5Z,8Z,11Z,14Z-eicosatetraenoyl)-sn-glycero-3-phosphoethanolamine + H2O => 1-hexadecanoyl-sn-glycero-3-phosphoethanolamine + (5Z,8Z,11Z,14Z)-eicosatetraenoate + H(+) [RHEA:40431]
  1-hexadecanoyl-2-(5Z,8Z,11Z,14Z-eicosatetraenoyl)-sn-glycero-3-phosphocholine + H2O => 2-(5Z,8Z,11Z,14Z)-eicosatetraenoyl-sn-glycero-3-phosphocholine + hexadecanoate + H(+) [RHEA:40571]
  1-octadecanoyl-2-(9Z-octadecenoyl)-sn-glycero-3-phosphocholine + H2O => 2-(9Z-octadecenoyl)-sn-glycero-3-phosphocholine + octadecanoate + H(+) [RHEA:40823]
  1-hexadecanoyl-2-(4Z,7Z,10Z,13Z,16Z,19Z-docosahexaenoyl)-sn-glycero-3-phosphocholine + H2O => 2-(4Z,7Z,10Z,13Z,16Z,19Z-docosahexaenoyl)-sn-glycero-3-phosphocholine + hexadecanoate + H(+) [RHEA:41063]
  1-O-(1Z)-hexadecenyl-2 (5Z,8Z,11Z,14Z)-eicosatetraenoyl-sn-glycero-3-phosphocholine + H2O => 1-(1Z-hexadecenyl)-sn-glycero-3-phosphocholine + (5Z,8Z,11Z,14Z)-eicosatetraenoate + H(+) [RHEA:40579]
  1-O-(1Z-hexadecenyl)-2-(9Z-octadecenoyl)-sn-glycero-3-phosphocholine + H2O => 1-(1Z-hexadecenyl)-sn-glycero-3-phosphocholine + (9Z)-octadecenoate + H(+) [RHEA:67156]
  1-hexadecanoyl-sn-glycero-3-phosphocholine + H2O => sn-glycerol 3-phosphocholine + hexadecanoate + H(+) [RHEA:40435]
  1',3'-bis-[1,2-di-(9Z,12Z-octadecadienoyl)-sn-glycero-3-phospho]-glycerol + H2O => 1'-[1,2-di-(9Z,12Z-octadecadienoyl)-sn-glycero-3-phospho]-3'-[1-(9Z,12Z-octadecadienoyl)-sn-glycero-3-phospho]-glycerol + (9Z,12Z)-octadecadienoate + H(+) [RHEA:52812]
  1'-[1-acyl-2-(9-hydroxy-(10E,12Z)-octadecadienoyl)-sn-glycero-3-phospho]-3'-[1,2-diacyl-sn-glycero-3-phospho]-glycerol + H2O => 9-hydroxy-(10E,12Z)-octadecadienoate + 1'-[1,2-diacyl-sn-glycero-3-phospho],3'-[1-acyl-sn-glycero-3-phospho]-glycerol + H(+) [RHEA:67272]
  Regulation: Calcium-independent phospholipase.
  Location: Endoplasmic reticulum membrane; Single-pass membrane protein. Microsome membrane; Single-pass membrane protein. Mitochondrion membrane; Single-pass membrane protein. Peroxisome membrane; Single-pass membrane protein
  Function: Calcium-independent and membrane-bound phospholipase, that catalyzes the esterolytic cleavage of fatty acids from glycerophospholipids to yield free fatty acids and lysophospholipids, hence regulating membrane physical properties and the release of lipid second messengers and growth factors. Hydrolyzes phosphatidylethanolamine, phosphatidylcholine and probably phosphatidylinositol with a possible preference for the former. Has also a broad substrate specificity in terms of fatty acid moieties, hydrolyzing saturated and mono-unsaturated fatty acids at nearly equal rates from either the sn-1 or sn-2 position in diacyl phosphatidylcholine. However, has a weak activity toward polyunsaturated fatty acids at the sn-2 position, and thereby favors the production of 2-arachidonoyl lysophosphatidylcholine, a key branch point metabolite in eicosanoid signaling. On the other hand, can produce arachidonic acid from the sn-1 position of diacyl phospholipid and from the sn-2 position of arachidonate-containing plasmalogen substrates. Therefore, plays an important role in the mobilization of arachidonic acid in response to cellular stimuli and the generation of lipid second messengers. Can also hydrolyze lysophosphatidylcholine. In the mitochondrial compartment, catalyzes the hydrolysis and release of oxidized aliphatic chains from cardiolipin and integrates mitochondrial bioenergetics and signaling. It is essential for maintaining efficient bioenergetic mitochondrial function through tailoring mitochondrial membrane lipid metabolism and composition.
  Evidence for the pathway: by similarity
